Pyrantel
Homo sapiens, Comparative Toxicogenomics Database, MeSH D011715

Pyrantel results in decreased activity of protein:
- CYP1B1 (PMID 33814510)
- CYP3A4 (PMID 11124226)

Interactions in context:
- CYP2D6 protein affects the metabolism of Pyrantel (PMID 12920490)
